STK11
Type: protein
Organism: Homo sapiens
Identifier: Q15831
Protein name: Serine/threonine-protein kinase STK11

Curated causal relations that act on it:
APPL1 (DCC-interacting protein 13-alpha) up-regulates STK11 by binding.
  Evidence (PMID 19520843; Homo sapiens, muscle): In this study, we identified lkb1 as a new binding partner of appl1 and showed that the bar domain of appl1 is involved in this interaction.Here we show that in muscle cells adiponectin and metformin induce ampk activation by promoting appl1-dependent lkb1 cytosolic translocation. Appl1 mediates adiponectin signaling by directly interacting with adiponectin receptors and enhances lkb1 cytosolic localization by anchoring this kinase in the cytosol.

STRADA (STE20-related kinase adapter protein alpha) up-regulates the activity of STK11 by binding.
  Evidence (PMID 12805220; Homo sapiens): Endogenous LKB1 and STRAD form a complex in which STRAD activates LKB1, resulting in phosphorylation of both partners.LKB1 phosphorylates STRAD at Thr329 and Thr419

ATM (Serine-protein kinase ATM) up-regulates STK11 by phosphorylation at Thr367 (IIYTQDFtVPGQVPE).
  Evidence (PMID 12234250; Homo sapiens, melanoma cell): We demonstrate that both dna-pk and atm efficiently phosphorylate lkb1 at thr-366 in vitro and provide evidence that atm mediates this phosphorylation in vivo.

PRKACA (cAMP-dependent protein kinase catalytic subunit alpha) up-regulates the activity of STK11 by phosphorylation at Ser428 (SSKIRRLsACKQQ).
  Evidence (PMID 11297520; Rattus norvegicus): Phosphorylation of the protein kinase mutated in Peutz-Jeghers cancer syndrome, LKB1/STK11, at Ser431 by p90(RSK) and cAMP-dependent protein kinase, but not its farnesylation at Cys(433), is essential for LKB1 to suppress cell growth.

PRKCZ (Protein kinase C zeta type) up-regulates the activity of STK11 by phosphorylation at Ser428 (SSKIRRLsACKQQ).
  Evidence (PMID 18250273; Homo sapiens): We conclude that pkc-zeta phosphorylates lkb1 at ser428, resulting in lkb1 nuclear export and hence ampk activation.

PRKCZ (Protein kinase C zeta type) up-regulates STK11 by phosphorylation at Ser307 (IRQIRQHsWFRKKHP).
  Evidence (PMID 19414597; Homo sapiens, muscle, skeletal muscle, smooth muscle): Here, we have identified s307 as a novel phosphorylation site in lkb1 and provide evidence that, in multiple cell types, phosphorylation of this site by protein kinase c ? (pkc-?) Induces nucleocytoplasmic transport of lkb1.

STK11 (Serine/threonine-protein kinase STK11) up-regulates the activity of STK11 by phosphorylation at Thr336 (KDRWRSMtVVPYLED), Thr402 (TEAAQLStKSRAEGR), Thr363 (IEDDIIYtQDFTVPG), Thr185 (KPGNLLLtTGGTLKI).
  Evidence (PMID 12805220; Homo sapiens, HEK-293 cell, HeLa cell): It was shown that thr336 and thr366 are the major autophosphorylation sites of mouse lkb1 (sapkota et al., 2002). We confirmed these data on the human orthologues thr336 and thr363. Moreover, the enhanced stoichiometry of lkb1 autophosphorylation by strad enabled us to identify two novel sites: thr185 and thr402. We show that increased lkb1 autophosphorylation of all sites correlates with the activation of its catalytic activity.

STRADA (STE20-related kinase adapter protein alpha) up-regulates the quantity of STK11 by phosphorylation at Ser428 (SSKIRRLsACKQQ).
  Evidence (PMID 17482549; Homo sapiens): Furthermore, interaction of STRAD with LKB1 promoted LKB1 phosphorylation at a PKA site S431 and elevated the LKB1 level, and overexpressing LKB1 with a serine-to-alanine mutation at S431 (LKB1 (S431A)) prevented axon differentiation.

ERK1/2 (protein family: MAPK3, MAPK1) down-regulates the activity of STK11 by phosphorylation at Ser428 (SSKIRRLsACKQQ).
  Evidence (PMID 25846811; Homo sapiens): Directly and/or through the activation of p90RSK, ERK phosphorylates LKB-1 at Ser325 and Ser428. The phosphorylation of LKB-1 causes the dissociation of LKB-1 from AMPK, resulting in the impaired activation of AMPK.

FYN (Tyrosine-protein kinase Fyn) down-regulates the activity of STK11 by phosphorylation at Tyr261 (PFEGDNIyKLFENIG).
  Evidence (PMID 20142099; Homo sapiens): Moreover, Fyn kinase directly phosphorylated LKB1 on tyrosine 261 and 365 residues and mutations of these sites resulted in LKB1 export into the cytoplasm and increased AMPK phosphorylation.

Gbeta (protein family: GNB5, GNB3, GNB1, GNB2, GNB4) down-regulates the activity of STK11 by phosphorylation.
  Evidence (PMID 25846811; Homo sapiens; inferred from 70% family members): Directly and/or through the activation of p90RSK, ERK phosphorylates LKB-1 at Ser325 and Ser428. The phosphorylation of LKB-1 causes the dissociation of LKB-1 from AMPK, resulting in the impaired activation of AMPK.

MAPK1 (Mitogen-activated protein kinase 1) down-regulates the activity of STK11 by phosphorylation at Ser428 (SSKIRRLsACKQQ).
  Evidence (PMID 25846811; Homo sapiens): Directly and/or through the activation of p90RSK, ERK phosphorylates LKB-1 at Ser325 and Ser428. The phosphorylation of LKB-1 causes the dissociation of LKB-1 from AMPK, resulting in the impaired activation of AMPK.

MAPK3 (Mitogen-activated protein kinase 3) down-regulates the activity of STK11 by phosphorylation at Ser428 (SSKIRRLsACKQQ).
  Evidence (PMID 25846811; Homo sapiens): Directly and/or through the activation of p90RSK, ERK phosphorylates LKB-1 at Ser325 and Ser428. The phosphorylation of LKB-1 causes the dissociation of LKB-1 from AMPK, resulting in the impaired activation of AMPK.

RPS6K (protein family: RPS6KA5, RPS6KA4, RPS6KA3, RPS6KA2, RPS6KA1) down-regulates the activity of STK11 by phosphorylation at Ser428 (SSKIRRLsACKQQ).
  Evidence (PMID 25846811; Homo sapiens, leukemia cell): Negative regulation of the LKB1/AMPK pathway by ERK in human acute myeloid leukemia cellsBRAFV600E activates downstream molecules, including ERK and p90 ribosomal S6 kinase (RSK), and leads to the phosphorylation of LKB-1 at Ser428 by these kinases. This cascade results in the dissociation of LKB1 from AMPK.

RPS6KA1 (Ribosomal protein S6 kinase alpha-1) down-regulates the activity of STK11 by phosphorylation at Ser428 (SSKIRRLsACKQQ).
  Evidence (PMID 25846811; Homo sapiens, leukemia cell): Negative regulation of the LKB1/AMPK pathway by ERK in human acute myeloid leukemia cellsBRAFV600E activates downstream molecules, including ERK and p90 ribosomal S6 kinase (RSK), and leads to the phosphorylation of LKB-1 at Ser428 by these kinases. This cascade results in the dissociation of LKB1 from AMPK.

STK11 (Serine/threonine-protein kinase STK11) down-regulates the activity of STK11 by phosphorylation at Thr189 (LLLTTGGtLKISDLG).
  Evidence (PMID 11430832; Homo sapiens, intestinal epithelium): These data suggest that the phosphorylation of thr-189 negatively regulates lkb1 activity.

FOXO3 (Forkhead box protein O3) down-regulates the quantity of STK11 by transcriptional regulation.
  Evidence (PMID 22848740): SGK-1 Negatively Regulates LKB1 Expression via FOXO3 Transcription Factor

ATM (Serine-protein kinase ATM) acts, with unknown effect, on STK11 by phosphorylation at Thr363 (IEDDIIYtQDFTVPG).
  Evidence (PMID 12234250; Homo sapiens, melanoma cell): We demonstrate that both dna-pk and atm efficiently phosphorylate lkb1 at thr-366 in vitro and provide evidence that atm mediates this phosphorylation in vivo. however, phosphorylation of lkb1 at thr-366 may have some role in enabling lkb1 to suppress cell growth